Polypeptide chain elongation in Neisseria meningitidis serogroup B (strain ATCC BAA-335 / MC58)

Class: Protein biosynthesis

Member: Elongation factor P, gene efp (NMB0937), UniProt Q9JZQ8
  Location: Cytoplasm
  Function: Involved in peptide bond synthesis. Stimulates efficient translation and peptide-bond synthesis on native or reconstituted 70S ribosomes in vitro. Probably functions indirectly by altering the affinity of the ribosome for aminoacyl-tRNA, thus increasing their reactivity as acceptors for peptidyl transferase.
  Evidence for the pathway: by sequence model
